G alpha q GDP-GTP exchange signaling ( GPCR GroupI metabotropic glutamate receptor signaling pathway )
Source: INOH, through Pathway Commons. Organism: Homo sapiens.
The pairs below are inferred automatically from reactions and complexes. Any citations are for those, not for the pair itself. Where INOH names a whole class, such as kinases, every member is listed, tested or not.

Binary relations derived from the pathway's reactions:
Found in complexes with one another: GNAQ, GNB3, GNGT2, GRM1 [PMID 11672421, 14734786].
Found in complexes with one another: GNAQ, GNB5, GNGT2, GRM5 [PMID 11672421, 14734786].
Found in complexes with one another: GNB3, GRM5 [PMID 11672421, 14734786].
Found in complexes with one another: GNB5, GRM1 [PMID 11672421, 14734786].

Genes (6): GNAQ, GNB3, GNB5, GNGT2, GRM1, GRM5